RHEA:79535: CDP-6-D-glucitol + NADP(+) = CDP-6-keto-D-fructose + NADPH + H(+)

Participants:
- CDP-6-D-glucitol [CDP-6-D-glucitol(2−)]: CHEBI:230462; formula C15H25N3O16P2, charge -2; SMILES Nc1ccn([C@@H]2O[C@H](COP(=O)([O-])OP(=O)([O-])OC[C@@H](O)[C@@H](O)[C@H](O)[C@@H](O)CO)[C@@H](O)[C@H]2O)c(=O)n1
- NADP(+) [NADP(3−)]: CHEBI:58349; formula C21H25N7O17P3, charge -3; SMILES NC(=O)c1ccc[n+]([C@@H]2O[C@H](COP(=O)([O-])OP(=O)([O-])OC[C@H]3O[C@@H](n4cnc5c(N)ncnc54)[C@H](OP(=O)([O-])[O-])[C@@H]3O)[C@@H](O)[C@H]2O)c1
- CDP-6-keto-D-fructose [CDP-6-keto-D-fructose(2−)]: CHEBI:230461; formula C15H23N3O16P2, charge -2; SMILES Nc1ccn([C@@H]2O[C@H](COP(=O)([O-])OP(=O)([O-])OC[C@@H](O)[C@@H](O)[C@H](O)C(=O)CO)[C@@H](O)[C@H]2O)c(=O)n1
- NADPH [NADPH(4−)]: CHEBI:57783; formula C21H26N7O17P3, charge -4; SMILES NC(=O)C1=CN([C@@H]2O[C@H](COP(=O)([O-])OP(=O)([O-])OC[C@H]3O[C@@H](n4cnc5c(N)ncnc54)[C@H](OP(=O)([O-])[O-])[C@@H]3O)[C@@H](O)[C@H]2O)C=CC1
- H(+) [hydron]: CHEBI:15378; formula H, charge 1; SMILES [H+]
Reaction SMILES (left to right): NC1=NC(=O)N([C@@H]2O[C@H](COP(=O)([O-])OP(=O)([O-])OC[C@@H](O)[C@@H](O)[C@H](O)[C@@H](O)CO)[C@@H](O)[C@H]2O)C=C1.NC(=O)C1=CC=C[N+]([C@@H]2O[C@H](COP(=O)([O-])OP(=O)([O-])OC[C@H]3O[C@@H](N4C=NC5=C4N=CN=C5N)[C@H](OP(=O)([O-])[O-])[C@@H]3O)[C@@H](O)[C@H]2O)=C1>>NC1=NC(=O)N([C@@H]2O[C@H](COP(=O)([O-])OP(=O)([O-])OC[C@@H](O)[C@@H](O)[C@H](O)C(=O)CO)[C@@H](O)[C@H]2O)C=C1.NC(=O)C1=CN([C@@H]2O[C@H](COP(=O)([O-])OP(=O)([O-])OC[C@H]3O[C@@H](N4C=NC5=C4N=CN=C5N)[C@H](OP(=O)([O-])[O-])[C@@H]3O)[C@@H](O)[C@H]2O)C=CC1.[H+]
Status: approved, chemically balanced.

Enzymes curated in Swiss-Prot (1 proteins, 1 organisms):
- Campylobacter jejuni: HS5.17, CDP-6-D-glucitol synthase (A0A0U3AP28; physiological direction right-to-left; experimental; PMID:38386885)

Literature: PMID:38386885
